MNXR162547: R hydroxy acyl CoA thioesterase C140

Reaction: 3 Hydroxytetradecanoic acid + CoA = (3R)-hydroxytetradecanoyl-CoA + H2O
Not balanced or not checked.
Compounds:
- 3 Hydroxytetradecanoic acid (MNXM1092471; biggM:R_3httdca)
- CoA (MNXM727276; chebi:57287), C21H32N7O16P3S, charge -4, SMILES CC(C)(COP(=O)([O-])OP(=O)([O-])OC[C@H]1O[C@@H](N2C=NC3=C2N=CN=C3N)[C@H](O)[C@@H]1OP(=O)([O-])[O-])[C@@H](O)C(=O)NCCC(=O)NCCS
- (3R)-hydroxytetradecanoyl-CoA (MNXM162724; chebi:74277), C35H58N7O18P3S, charge -4, SMILES CCCCCCCCCCC[C@@H](O)CC(=O)SCCNC(=O)CCNC(=O)[C@H](O)C(C)(C)COP(=O)([O-])OP(=O)([O-])OC[C@H]1O[C@@H](N2C=NC3=C2N=CN=C3N)[C@H](O)[C@@H]1OP(=O)([O-])[O-]
- H2O (WATER; mnx:WATER), H2O, charge 0, SMILES [H]O[H]

The same reaction in each source database:
- BiGG RHACOAE140 (R hydroxy acyl CoA thioesterase C140): Coenzyme A + H+ + 3 Hydroxytetradecanoic acid = H2O H2O + (R)-3-hydroxytetradecanoyl-coa
